SynGO synapse annotation of Fmr1
GO-CAM causal activity model. Organism: Mus musculus.
Rationale: Brief application of the mGluR agonist DHPG (5 min; 100M) induces greater LTD of synaptic responses in hippocampus of Fmr1-KO mice as compared with WT littermate controls.. Experimental description: Hippocampal slices were prepared from postnatal day (P)21-30, C57BL6 congenic Fmr1-KO mice and their wild-type (WT) littermates.

Annotated activities:
1. activity of Fmr1 [PMID 12032354]
   part of: regulation of translation at postsynapse, modulating synaptic transmission (occurs in Schaffer collateral - CA1 synapse) [PMID 12032354]

Gene products: Fmr1